SLC11A2: pathway-derived functional interactions
Reactome functional interaction network. Organism: Homo sapiens.

- SLC11A2 is acted on by [expression control] GATA1.